Reaction: UDP + (S)-malyl N-acetyl-alpha-D-glucosaminide + H(+) = UDP-N-acetyl-alpha-D-glucosamine + (S)-malate
Mass and charge balanced.
Compounds:
- UDP (MNXM1102128; chebi:58223), C9H11N2O12P2, charge -3, SMILES O=C1C=CN([C@@H]2O[C@H](COP(=O)([O-])OP(=O)([O-])[O-])[C@@H](O)[C@H]2O)C(=O)N1
- (S)-malyl N-acetyl-alpha-D-glucosaminide (MNXM12189; chebi:64870), C12H17NO10, charge -2, SMILES CC(=O)N[C@H]1[C@@H](O[C@@H](CC(=O)[O-])C(=O)[O-])O[C@H](CO)[C@@H](O)[C@@H]1O
- H(+) (MNXM1; mnx:PROTON), H, charge 1, SMILES [H+]
- UDP-N-acetyl-alpha-D-glucosamine (MNXM1104529; chebi:57705), C17H25N3O17P2, charge -2, SMILES CC(=O)N[C@H]1[C@@H](OP(=O)([O-])OP(=O)([O-])OC[C@H]2O[C@@H](N3C=CC(=O)NC3=O)[C@H](O)[C@@H]2O)O[C@H](CO)[C@@H](O)[C@@H]1O
- (S)-malate (MNXM1107192; chebi:15589), C4H4O5, charge -2, SMILES O=C([O-])C[C@H](O)C(=O)[O-]

The same reaction in each source database:
- MetaCyc: UDP-N-acetyl-alpha-D-glucosamine + (S)-malate => (S)-malyl N-acetyl-alpha-D-glucosaminide + UDP + H+
- Rhea: (S)-malate + UDP-N-acetyl-alpha-D-glucosamine = (S)-malyl N-acetyl-alpha-D-glucosaminide + UDP + H(+)
- ModelSEED: UDP-N-acetylglucosamine + L-Malate = UDP + GlcNAc-Mal

Names: RXN8J2-1.c
EC numbers: 2.4.1.M61
Source identifiers: MetaCyc RXN8J2-1, Rhea 33383, ModelSEED rxn27003
MetaNetX MNXR123805
